UGT2A1 (Homo sapiens): relations recorded in Comparative Toxicogenomics Database
Pathway Commons computed the links between genes from records about chemicals. Many just mean that two genes share a chemical or a treatment in the cited papers.

UGT2A1 catalyses a step that follows the step catalysed by CYP1A1 [PMID 19879933, 21164388]; CYP1B1 [PMID 19879933, 21164388]; CYP3A4 [PMID 2509067, 21164388]; SLC22A6 [PMID 12388633, 22265884]; SLC22A9 [PMID 12388633, 22265884]; TP53 [PMID 21164388, 29471073].
UGT2A1 controls consumption of 1-Hydroxypyrene [PMID 21164388]; 1-naphthol [PMID 21164388]; 3-Hydroxybenzo[a]pyrene [PMID 21164388]; 4,4'-sulfonyldiphenol [PMID 25547628]; 4-methylumbelliferone [PMID 21164388]; Benzo[a]pyrene-7,8-diol [PMID 21164388]; benzo[a]pyrene [PMID 21164388]; bisphenol A [PMID 25547628]; bisphenol F [PMID 25547628]; indometacin [PMID 22265884].
UGT2A1 is affected by Gold [PMID 36057382]; Nor-9-carboxy-delta9-THC [PMID 30521419]; benzo[a]pyrene [PMID 27901495]; isotretinoin [PMID 20436886]; valproic acid [PMID 29154799].